SGPL1 (Sphingosine-1-phosphate lyase 1, O95470), Homo sapiens

Lipid metabolism enzyme curated in SwissLipids (SLP:000000107). Curated reactions: 2.

1. sphing-4-enine 1-phosphate => (2E)-hexadecenal + phosphoethanolamine (RHEA:33508)
2. sphinganine 1-phosphate => hexadecanal + phosphoethanolamine (RHEA:18594)